MNXR129399: penicillin amidase

Reaction: 7-Amino-8-oxo-3-(pyridin-1-ium-1-ylmethyl)-5-thia-1-azabicyclo[4.2.0]oct-2-ene-2-carboxylate (MNXM166663) + H(+) (MNXM1) + thien-2-ylacetate (MNXM86969) = cefaloridine (MNXM45946) + H2O (WATER)
Mass and charge balanced.
Compounds:
- 7-Amino-8-oxo-3-(pyridin-1-ium-1-ylmethyl)-5-thia-1-azabicyclo[4.2.0]oct-2-ene-2-carboxylate (MNXM166663; sabiorkM:24799), C13H13N3O3S, charge 0, SMILES NC1C(=O)N2C(C(=O)[O-])=C(C[N+]3=CC=CC=C3)CSC12
- H(+) (MNXM1; mnx:PROTON), H, charge 1, SMILES [H+]
- thien-2-ylacetate (MNXM86969; chebi:32403), C6H5O2S, charge -1, SMILES O=C([O-])CC1=CC=CS1
- cefaloridine (MNXM45946; chebi:3537), C19H17N3O4S2, charge 0, SMILES O=C(CC1=CC=CS1)N[C@@H]1C(=O)N2C(C(=O)[O-])=C(C[N+]3=CC=CC=C3)CS[C@H]12
- H2O (WATER; mnx:WATER), H2O, charge 0, SMILES [H]O[H]
EC numbers: 3.5.1.11 (penicillin amidase)

The same reaction in each source database:
- SABIO-RK 10055: H2O + Cephaloridine = Thien-2-ylacetate + 7-Amino-8-oxo-3-(pyridin-1-ium-1-ylmethyl)-5-thia-1-azabicyclo[4.2.0]oct-2-ene-2-carboxylate
